ModE2 regulon
Burkholderia vietnamiensis G4, RegPrecise 3

Biological process: Molybdopterin biosynthesis
Effector: Molybdate
Regulator family: ModE
Regulator locus tag: Bcep1808_7293
Regulog: ModE2 - Burkholderia
Regulator type: Transcription factor
Size: 8 genes in 4 operons
Method: comparative genomics reconstruction; positions are relative to the first gene's start codon

Regulated operons:
- modA2-modCB2. Site: CGTAATATACGTAACTTCATAACG at -41 (score 6.5). Genes: modA2 (Bcep1808_7470): Molybdate ABC transporter, substrate-binding protein; modCB2 (Bcep1808_7469): Molybdate ABC transporter, ATP-binding/permease fused protein.
- modA2-modCB2. Site: CGTAATATACGTAACTTCATAACG at -41 (score 6.5). Genes: modA2 (Bcep1808_6097): Molybdate ABC transporter, substrate-binding protein; modCB2 (Bcep1808_6096): Molybdate ABC transporter, ATP-binding/permease fused protein.
- modA2-modCB2. Site: CGTAATATACGTAACTTCATAACG at -41 (score 6.5). Genes: modA2 (Bcep1808_1646): Molybdate ABC transporter, substrate-binding protein; modCB2 (Bcep1808_1645): Molybdate ABC transporter, ATP-binding/permease fused protein.
- modA2-modCB2. Site: CGTAATATACGTAACTTCATAACG at -41 (score 6.5). Genes: modA2 (Bcep1808_6644): Molybdate ABC transporter, substrate-binding protein; modCB2 (Bcep1808_6645): Molybdate ABC transporter, ATP-binding/permease fused protein.
